thyroxine 5'-deiodinase
Rhea reaction RHEA:19745

Enzyme classification: EC 1.21.99.4, thyroxine 5'-deiodinase
Equation: 3,3',5-triiodo-L-thyronine + iodide + A + H(+) = L-thyroxine + AH2
Left side:
- 3,3',5-triiodo-L-thyronine [3,3',5-triiodo-L-thyronine zwitterion]: CHEBI:533015; formula C15H12I3NO4, charge 0; SMILES [NH3+][C@@H](Cc1cc(I)c(Oc2ccc(O)c(I)c2)c(I)c1)C(=O)[O-]
- iodide: CHEBI:16382; formula I, charge -1; SMILES [I-]
- A [hydrogen acceptor]: CHEBI:13193; formula R, charge 0; SMILES *
- H(+) [hydron]: CHEBI:15378; formula H, charge 1; SMILES [H+]
Right side:
- L-thyroxine [L-thyroxine zwitterion]: CHEBI:58448; formula C15H11I4NO4, charge 0; SMILES [NH3+][C@@H](Cc1cc(I)c(Oc2cc(I)c(O)c(I)c2)c(I)c1)C(=O)[O-]
- AH2 [hydrogen donor]: CHEBI:17499; formula H2R, charge 0; SMILES [H]*[H]
Reaction SMILES (left to right): [NH3+][C@@H](CC1=CC(I)=C(OC2=CC(I)=C(O)C=C2)C(I)=C1)C(=O)[O-].[I-].*.[H+]>>[NH3+][C@@H](CC1=CC(I)=C(OC2=CC(I)=C(O)C(I)=C2)C(I)=C1)C(=O)[O-].[H]*[H]
Status: approved, chemically balanced.
Gene Ontology function: GO:0004800 thyroxine 5'-deiodinase activity
Cross-references: MetaCyc THYROXINE-DEIODINASE-RXN; KEGG R03734

Enzymes curated in Swiss-Prot (23 proteins, 17 organisms):
- Fundulus heteroclitus (Killifish) (Mummichog): dio2, Type II iodothyronine deiodinase (P79747; physiological direction right-to-left; experimental; PMID:9002998); dio1, Type I iodothyronine deiodinase (Q804E1; by sequence model)
- Gallus gallus (Chicken): DIO1, Type I iodothyronine deiodinase (O42411; physiological direction right-to-left; experimental; PMID:9389494); DIO2, Type II iodothyronine deiodinase (Q9IAX2; physiological direction right-to-left; experimental; PMID:10318780)
- Halocynthia roretzi (Sea squirt) (Cynthia roretzi): Thyroxine 5'-deiodinase (Q6U6H1; experimental; PMID:14657009)
- Homo sapiens (Human): DIO1, Type I iodothyronine deiodinase (P49895; physiological direction right-to-left; experimental; PMID:18821722, PMID:32718224); DIO2, Type II iodothyronine deiodinase (Q92813; physiological direction right-to-left; experimental; PMID:10403186, PMID:11108274, PMID:12586771, PMID:18821722)
- Mus musculus (Mouse): Dio1, Type I iodothyronine deiodinase (Q61153; physiological direction right-to-left; experimental; PMID:32718224); Dio2, Type II iodothyronine deiodinase (Q9Z1Y9; physiological direction right-to-left; experimental; PMID:10715551)
- Oryctolagus cuniculus (Rabbit): DIO1, Type I iodothyronine deiodinase (A4GT88; physiological direction right-to-left; experimental; PMID:18466079)
- Sus scrofa (Pig): DIO2, Type II iodothyronine deiodinase (Q6QN12; physiological direction right-to-left; experimental; PMID:15192045); DIO1, Type I iodothyronine deiodinase (Q6QN13; physiological direction right-to-left; experimental; PMID:15192045)
- Xenopus laevis (African clawed frog): dio1, Type I iodothyronine deiodinase (Q2QEI3; physiological direction right-to-left; experimental; PMID:16601143)
- Aquarana catesbeiana (American bullfrog) (Rana catesbeiana): dio2, Type II iodothyronine deiodinase (P49896; physiological direction right-to-left; by sequence model)
- Bos taurus (Bovine): DIO2, Type II iodothyronine deiodinase (Q5I3B2; physiological direction right-to-left; by sequence model)
- Canis lupus familiaris (Dog) (Canis familiaris): DIO1, Type I iodothyronine deiodinase (P49894; physiological direction right-to-left; by sequence model)
- Felis catus (Cat) (Felis silvestris catus): DIO1, Type I iodothyronine deiodinase (Q6V915; physiological direction right-to-left; by sequence model)
- Neoceratodus forsteri (Australian lungfish) (Ceratodus forsteri): dio2, Type II iodothyronine deiodinase (Q8UVX8; physiological direction right-to-left; by sequence model)
- Oreochromis niloticus (Nile tilapia) (Tilapia nilotica): dio1, Type I iodothyronine deiodinase (O42449; by sequence model)
- Petromyzon marinus (Sea lamprey): dio2, Type II iodothyronine deiodinase (L7WGA7; physiological direction right-to-left; by sequence model)
- Rattus norvegicus (Rat): Dio1, Type I iodothyronine deiodinase (P24389; physiological direction right-to-left; by sequence model); Dio2, Type II iodothyronine deiodinase (P70551; physiological direction right-to-left; by sequence model)
- Suncus murinus (Asian house shrew) (Musk shrew): DIO1, Type I iodothyronine deiodinase (Q95N00; physiological direction right-to-left; by sequence model)

Literature: PMID:16131322, PMID:22825922, PMID:10829019, PMID:11898402, PMID:7350162, PMID:18821722
